Organism: Homo sapiens
General function: Involved in cellular metabolic process
Specific function: Catalyzes the exchange of eukaryotic initiation factor 2-bound GDP for GTP
Domains: IF-2B (PF01008)

## Associated metabolites
Guanosine triphosphate

## Gene Ontology
Process: cellular metabolic process; metabolic process

## References
PMID 15489334, PMID 19608861, PMID 16541075, PMID 11835386

Protein: Translation initiation factor eIF-2B subunit alpha (gene EIF2B1, UniProt Q14232, HMDBP08374, locus 12q24.31); also called eIF-2B GDP-GTP exchange factor subunit alpha